Organisms with evidence: Haemophilus influenzae Rd KW20, Cupriavidus necator H16
Source: MetaCyc
The source copy stores no step order; order and directions below are inferred from shared metabolites.

Reactions in order:
1. D-erythronate + NAD+ => 2-dehydro-D-erythronate + NADH + H+ (EC 1.1.1.410)
   enzyme: D-erythronate 2-dehydrogenase [Haemophilus influenzae], encoded by denD (HI_1014)
2. 2-dehydro-D-erythronate <=> 3-dehydro-D-erythronate (EC 5.3.1.35)
   enzyme: 2-dehydro-L-threonate isomerase [Haemophilus influenzae], encoded by otnI (HI_1013)
3. ATP + 3-dehydro-D-erythronate => ADP + 3-dehydro-4-phospho-D-erythronate + H+ (EC 2.7.1.217)
   enzyme: 3-dehydro-L-threonate 4-kinase [Ralstonia eutropha], encoded by otnK (H16_A1561)
4. 3-dehydro-4-phospho-D-erythronate + H+ => glycerone phosphate + CO2 (EC 4.1.1.104)
   enzyme: 3-dehydro-4-phospho-D-erythronate decarboxylase [Haemophilus influenzae], encoded by otnC (HI_1012)

Genes (4): denD, otnI, otnK, otnC

The pathway described above is: D-erythronate degradation II

Identifier: PWY-7873
Pathway class: Carboxylic Acid Degradation
Expected taxonomic range: Bacteria
